OptFlux repository model iCM925: Glycolysis / Gluconeogenesis /// Pentose phosphate pathway /// Starch and sucrose metabolism /// Amino sugar and nucleotide sugar metabolism
Organism: an organism that the file does not name
1 reaction and 1 gene.

- g6p <=> f6p in the cytoplasm. Glucose-6-phosphate isomerase (EC 5.3.1.9), encoded by Cbei_0341.